Organism: Acinetobacter baumannii (strain ACICU)

Sub-pathway: 5-amino-6-(D-ribitylamino)uracil from GTP
Step 1 of 4: GTP cyclohydrolase-2, gene ribA (ACICU_03308), UniProt B2HZQ0, EC 3.5.4.25
  GTP + 4 H2O = 2,5-diamino-6-hydroxy-4-(5-phosphoribosylamino)-pyrimidine + formate + 2 phosphate + 3 H(+) [RHEA:23704]
  Cofactors: Zn(2+)
  Function: Catalyzes the conversion of GTP to 2,5-diamino-6-ribosylamino-4(3H)-pyrimidinone 5'-phosphate (DARP), formate and pyrophosphate.
  Evidence for the pathway: by sequence model

Sub-pathway: riboflavin from 2-hydroxy-3-oxobutyl phosphate and 5-amino-6-(D-ribitylamino)uracil
Step 1 of 2: 6,7-dimethyl-8-ribityllumazine synthase, gene ribH (ACICU_03589), UniProt B2I1Q0, EC 2.5.1.78
  (2S)-2-hydroxy-3-oxobutyl phosphate + 5-amino-6-(D-ribitylamino)uracil = 6,7-dimethyl-8-(1-D-ribityl)lumazine + phosphate + 2 H2O + H(+) [RHEA:26152]
  Evidence for the pathway: by sequence model

Pathway: riboflavin biosynthesis (cofactor biosynthesis) in Acinetobacter baumannii (strain ACICU).
